Scmh1 (MGI:MGI:1352762)
Organism: Mus musculus
Type: Gene Ontology causal activity model

Annotated activities:
- Scmh1 acts causally upstream of or within spermatogenesis [PMID 17215307]
- Scmh1 acts causally upstream of or within anterior/posterior pattern specification (occurs in vertebral column) [PMID 17215307]
- Scmh1 acts causally upstream of or within chromatin remodeling (occurs in spermatocyte) [PMID 17215307]
Other statements:
- Scmh1 (located in chromocenter (part of spermatid)) [PMID 17215307]
- Scmh1 (located in nucleus (part of spermatocyte)) [PMID 17215307]